Cox6b1 (MGI:MGI:107460)
GO-CAM causal activity model. Organism: Mus musculus.

Other statements:
- Cox6b1 (located in mitochondrial inner membrane) [PMID 12865426]
- Cox6b1 (located in mitochondrion (part of brain)) [PMID 14651853]
- Cox6b1 (located in mitochondrion (part of heart)) [PMID 14651853]
- Cox6b1 (located in mitochondrion (part of liver)) [PMID 14651853]
- Cox6b1 (located in mitochondrion (part of metanephros)) [PMID 14651853]
- Cox6b1 (located in mitochondrion) [PMID 18614015]